Organism: Pseudomonas putida (strain W619)

Sub-pathway: S-adenosyl-L-methionine from L-methionine
Step 1 of 1: S-adenosylmethionine synthase, gene metK (PputW619_0499), UniProt B1J2Z8, EC 2.5.1.6
  L-methionine + ATP + H2O = S-adenosyl-L-methionine + phosphate + diphosphate [RHEA:21080]
  Cofactors: Mg(2+), K(+)
  Location: Cytoplasm
  Function: Catalyzes the formation of S-adenosylmethionine (AdoMet) from methionine and ATP. The overall synthetic reaction is composed of two sequential steps, AdoMet formation and the subsequent tripolyphosphate hydrolysis which occurs prior to release of AdoMet from the enzyme.
  Evidence for the pathway: by sequence model

Pathway: S-adenosyl-L-methionine biosynthesis (amino-acid biosynthesis) in Pseudomonas putida (strain W619).
